Locally secreted in female tissues
Organism: Homo sapiens
Source: HPA secretome, mainclass

Members (40):
1. ADAM12, ASTL, BTN1A1, C22orf15, CSN1S1, CSN2, CSN3, DKK1, GDF9, HTRA3, HTRA4, ISM2, KISS1, LALBA, NOTUM, OVCH1, PAEP, PAPPA, PAPPA2, PLAC1, PRSS35, PSG1, PSG11, PSG2, PSG3, PSG4, PSG5, PSG6, PSG8, PSG9, RSPO1, SCGB1D4, SCGB2A2, SERPINE2, SFRP4, TAC3, ZP1, ZP2, ZP3, ZP4